Organism: Homo sapiens
Source: PhosphoSitePlus regulatory sites

Modified sites with a known effect (2):
- Y143 phosphorylation: LAIAIERyITMLKMK | domain 7tm_1 | function: receptor internalization, induced | PMID 25588843
- T236 phosphorylation: RTRSRRLtFRKNISK | domain 7tm_1 | process: cell motility, altered; cytoskeletal reorganization | note: Cortical actin assembly, chemotaxis, and angiogenesis | PMID 11583630

Protein: S1PR1 (sphingosine-1-phosphate receptor 1)
Protein type: GPCR, family 1; Membrane protein, integral; Membrane protein, multi-pass; Receptor, GPCR
UniProt: P21453
